enviPath rule Aromatic methyl derivative + fumarate > Aromatic methylsuccinate derivative: [H][C:1]([H:18])([H:19])[c:5]1[c:12]([H])[c:13]([H])[c:14](-[#6,#8,#9:17])[c:15]([H])[c:16]([H])1>>[H:19][C:1]([H:18])([#6](-[#6]-[#6](-[#8-])=O)-[#6](-[#8-])=O)[c:5]1[c:12]([H])[c:13]([H])[c:14](-[#6,#8,#9:17])[c:15]([H])[c:16]([H])1

[H][C:1]([H:18])([H:19])[c:5]1[c:12]([H])[c:13]([H])[c:14](-[#6,#8,#9:17])[c:15]([H])[c:16]([H])1
[H:19][C:1]([H:18])([#6](-[#6]-[#6](-[#8-])=O)-[#6](-[#8-])=O)[c:5]1[c:12]([H])[c:13]([H])[c:14](-[#6,#8,#9:17])[c:15]([H])[c:16]([H])1